Konduru2020 - Genome-scale metabolic reconstruction and in silico analysis of rice leaf blight pathogen, Xanthomonas oryzae (BioModels MODEL1912100001): Alanine, aspartate and glutamate metabolism
Organism: Xanthomonas oryzae
15 reactions and 16 genes.

1. 1-pyrroline-5-carboxylate dehydrogenase (P5CD), EC 1.5.1.12
   1-Pyrroline-5-carboxylate + 2 H2O + NADP+ ⇌ L-Glutamate + H+ + NADPH  (cytosol or cell or cytosol)
   Genes: XOO4145

2. GLUS_DA, EC 1.4.1.2
   L-Glutamate + H2O + NAD+ → 2-Oxoglutarate + 2 H+ + NADH + Ammonia  (cytosol or cell or cytosol)
   Genes: XOO2802 Closed in the default model.

3. Glutamate synthase (NADH) (GLUS), EC 1.4.1.14
   2-Oxoglutarate + L-Glutamine + H+ + NADH → 2 L-Glutamate + NAD+  (cytosol or cell or cytosol)
   Genes: XOO0177 and XOO0178

4. Glutamine synthetase (GLNS), EC 6.3.1.2
   ATP + L-Glutamate + Ammonia ⇌ ADP + L-Glutamine + Phosphate  (cytosol or cell or cytosol)
   Genes: XOO1387 or XOO2782 or XOO2785 or XOO4488

5. Glutamate synthase (NADPH) (GLUSy), EC 1.4.1.13
   2-Oxoglutarate + L-Glutamine + H+ + NADPH → 2 L-Glutamate + NADP+  (cytosol or cell or cytosol)
   Genes: XOO0177 and XOO0178

6. L-alanine transaminase (ALATA_L), EC 2.6.1.2
   L-Glutamate + Pyruvate → 2-Oxoglutarate + L-Alanine  (cytosol or cell or cytosol)
   Genes: XOO1094

7. Glutamate dehydrogenase (NADP) (GLUDy), EC 1.4.1.4
   2-Oxoglutarate + H+ + NADPH + Ammonium → L-Glutamate + H2O + NADP+  (cytosol or cell or cytosol)
   Genes: XOO0177 and XOO0178

8. Aspartate transaminase (ASPTA), EC 2.6.1.1
   2-Oxoglutarate + L-Aspartate ⇌ L-Glutamate + Oxaloacetate  (cytosol or cell or cytosol)
   Genes: XOO1094

9. Asparagine synthase (glutamine-hydrolysing) (ASNS1), EC 6.3.5.4
   L-Aspartate + ATP + L-Glutamine + H2O → AMP + L-Asparagine + L-Glutamate + H+ + Diphosphate  (cytosol or cell or cytosol)
   Genes: XOO1523 or XOO1990

10. L-asparaginase (ASNN), EC 3.5.1.1
   L-Asparagine + H2O → L-Aspartate + Ammonium  (cytosol or cell or cytosol)
   Genes: XOO3619

11. L-aspartate oxidase (ASPO1), EC 1.4.3.16
   L-Aspartate + O2 → Hydrogen peroxide + H+ + Iminoaspartate  (cytosol or cell or cytosol)
   Genes: XOO2308

12. Asparagine synthetase (ASNS2), EC 6.3.1.1
   L-Aspartate + ATP + Ammonium → AMP + L-Asparagine + H+ + Diphosphate  (cytosol or cell or cytosol)
   Genes: XOO1523 or XOO1990

13. Aspartate carbamoyltransferase (ASPCT), EC 2.1.3.2
   L-Aspartate + Carbamoyl phosphate → N-Carbamoyl-L-aspartate + H+ + Phosphate  (cytosol or cell or cytosol)
   Genes: XOO1427

14. Argininosuccinate synthase (ARGSS), EC 6.3.4.5
   L-Aspartate + ATP + L-Citrulline ⇌ AMP + N(omega)-(L-Arginino)succinate + H+ + Diphosphate  (cytosol or cell or cytosol)
   Genes: XOO2675

15. SUCSAOR, EC 1.2.1.16
   H2O + NAD+ + Succinic semialdehyde → 2 H+ + NADH + Succinate  (cytosol or cell or cytosol)
   Genes: XOO2774